Pathway figure: Major metabolic pathway regulation under different salt levels in leaves
Paper: Molecular adaptation to salinity fluctuation in tropical intertidal environments of a mangrove tree Sonneratia alba. Xiao Feng, et al. BMC Plant Biol. 2020;20:178. PMC7178616, F4
Candidate Homo sapiens genes, from OCR of the figure and alias matching: PMAIP1, SH2B2, GSTA2, GSTM1, GSTM3, GSTP1, GSTZ1, GSTA5, GSTK1, GSTA1, GSTA3, GSTA4, GSTM2, GSTM4, GSTM5, GSTT2, GSTO1, GSTO2, GSTT2B

Caption: Major metabolic pathway regulation under different salt levels in leaves. Expression profiles of up-regulated genes involved in sulfur, glutathione, cysteine, and methionine metabolic pathways are shown in heatmaps. The scale on the top right represents FPKM values with z-score normalization
